Organism: Yersinia pestis (strain Pestoides F)

Sub-pathway: dimethylallyl diphosphate from (2E)-4-hydroxy-3-methylbutenyl diphosphate
Step 1 of 1: 4-hydroxy-3-methylbut-2-enyl diphosphate reductase, gene ispH (YPDSF_3154), UniProt A4TQF0, EC 1.17.7.4
  isopentenyl diphosphate + 2 oxidized [2Fe-2S]-[ferredoxin] + H2O = (2E)-4-hydroxy-3-methylbut-2-enyl diphosphate + 2 reduced [2Fe-2S]-[ferredoxin] + 2 H(+) [RHEA:24488]
  dimethylallyl diphosphate + 2 oxidized [2Fe-2S]-[ferredoxin] + H2O = (2E)-4-hydroxy-3-methylbut-2-enyl diphosphate + 2 reduced [2Fe-2S]-[ferredoxin] + 2 H(+) [RHEA:24825]
  Cofactors: [4Fe-4S] cluster
  Function: Catalyzes the conversion of 1-hydroxy-2-methyl-2-(E)-butenyl 4-diphosphate (HMBPP) into a mixture of isopentenyl diphosphate (IPP) and dimethylallyl diphosphate (DMAPP). Acts in the terminal step of the DOXP/MEP pathway for isoprenoid precursor biosynthesis.
  Evidence for the pathway: by sequence model

Pathway: dimethylallyl diphosphate biosynthesis (isoprenoid biosynthesis) in Yersinia pestis (strain Pestoides F).
